Organism: Homo sapiens
Source: miRTarBase
Content: experimentally tested microRNA to target interactions; genes are those of the organism named

Weak evidence from HITS-CLIP, PMID 23824327 (5):
CALHM5 KCNN3 PSPH RNF19B STC2

Weak evidence from HITS-CLIP, PMID 27418678 (1):
GALM

Weak evidence from PAR-CLIP, PMID 20371350 (4):
CNTNAP2, EFHD2, HNRNPA1, HNRNPA1L2

Weak evidence from PAR-CLIP, PMID 21572407 (1):
- GPR27 (G protein-coupled receptor 27)

Weak evidence from PAR-CLIP, PMID 23446348 (1):
- PER1 (period circadian regulator 1)

Weak evidence from PAR-CLIP, PMID 23592263 (1):
- RPL18A (ribosomal protein L18a)

Weak evidence from PAR-CLIP, PMID 26701625 (2):
- LMNB2 (lamin B2)
- MYO1C (myosin IC)

Weak evidence from PAR-CLIP, PMID 27292025 (2):
PPFIBP1, RNF24

microRNA: hsa-miR-4444
